2'-phospho-cyclic ADP-ribose(3-) (Homo sapiens): relations recorded in HumanCyc
Pathway Commons derived these pairs by rule from the database's reactions. Any PMIDs belong to those reactions, and may not test the pair.

2'-phospho-cyclic ADP-ribose(3-) is produced from NADP(3-).
2'-phospho-cyclic ADP-ribose(3-) is used to produce nicotinate-adenine dinucleotide phosphate(4-).
2'-phospho-cyclic ADP-ribose(3-) reacts with nicotinate.